location of mmp2 Drer ZDB-PUB-191206-2
Organism: Danio rerio
Type: Gene Ontology causal activity model
Gene products: mmp2

Other statements:
- mmp2 (located in sarcomere) [PMID 31795436]
- mmp2 (part of not Z disc) [PMID 31795436]